Model depicting that PER3 regulates stemness of PCSCs via WNT/Beta-catenin pathway
Circadian Rhythm Gene PER3 Negatively Regulates Stemness of Prostate Cancer Stem Cells via WNT/β-Catenin Signaling in Tumor Microenvironment. Qilin Li, et al. Front Cell Dev Biol. 2021;9:656981. PMC8012816, FIGURE 7

A model depicting that PER3 regulates stemness of PCSCs via WNT/β-catenin pathway. Our results suggest that in PCa TME, PCa DN cells (non-PCSCs) bear high levels of PER3, which downregulates the expression of BMAL1 and prevents the translocation of β-catenin from cytoplasm into nucleus to activate WNT/β-catenin pathway. On the other hand, PCa DP cells (PCSCs) have low levels of PER3, which upregulates BMAL1 expression, leading to the translocation of β-catenin from cytoplasm into nucleus to eventually activate WNT/β-catenin signaling pathway.

Text mining of the figure suggests these Homo sapiens genes: PER3, BMAL1, CTNNB1
